putrescine + O2 = 1-pyrroline + H2O2 + NH4(+)
Rhea reaction RHEA:33247

Left side:
- putrescine [1,4-butanediammonium]: CHEBI:326268; formula C4H14N2, charge 2; SMILES [NH3+]CCCC[NH3+]
- O2 [dioxygen]: CHEBI:15379; formula O2, charge 0; SMILES O=O
Right side:
- 1-pyrroline [1-pyrrolinium]: CHEBI:36781; formula C4H8N, charge 1; SMILES C1=[NH+]CCC1
- H2O2 [hydrogen peroxide]: CHEBI:16240; formula H2O2, charge 0; SMILES OO
- NH4(+) [ammonium]: CHEBI:28938; formula H4N, charge 1; SMILES [NH4+]
Reaction SMILES (left to right): [NH3+]CCCC[NH3+].O=O>>C1=[NH+]CCC1.[H]OO[H].[H][N+]([H])([H])[H]
Status: approved, chemically balanced.
Comment: Multi-step reaction: RHEA:18273 and RHEA:22588

Literature: PMID:4341347
